Pathway: dimethylallyl diphosphate biosynthesis
Organism: Rhizobium rhizogenes (Agrobacterium rhizogenes)

Class: Isoprenoid biosynthesis

Sub-pathway: dimethylallyl diphosphate from isopentenyl diphosphate
Step 1 of 1: Isopentenyl-diphosphate Delta-isomerase, gene idi, UniProt Q9KWD1, EC 5.3.3.2
  isopentenyl diphosphate = dimethylallyl diphosphate [RHEA:23284]
  Cofactors: Mg(2+), Mn(2+)
  Location: Cytoplasm
  Function: Catalyzes the 1,3-allylic rearrangement of the homoallylic substrate isopentenyl (IPP) to its highly electrophilic allylic isomer, dimethylallyl diphosphate (DMAPP).
  Evidence for the pathway: by sequence model
